CadC DNA-binding transcriptional activato (Transcriptional activator CadC, cadC, UniProt P23890)

Organism: Escherichia coli K-12

Function:
Required for Pcad induction, a promoter upstream of cadBA that is responsible for the pH-regulated expression of CadA and CadB. Probably acts as an activating transcription factor.

Reactions it takes part in:
CadC DNA-binding transcriptional activato => CadC DNA-binding transcriptional activato